Arhgef28 (MGI:MGI:1346016)
GO-CAM causal activity model. Organism: Mus musculus.

Annotated activities:
- Arhgef28 acts causally upstream of or within central nervous system neuron axonogenesis (occurs in neuron; occurs in hippocampus) [PMID 15378065]
- Arhgef28 acts causally upstream of or within neurofilament cytoskeleton organization [PMID 16236762]
- Arhgef28 has protein binding; input Peli3 [PMID 23892723]
- Arhgef28 has protein binding; input Map3k7 [PMID 23892723]
- Arhgef28 has protein binding; input Ikbkg [PMID 23892723]
- Arhgef28 has protein binding; input Nefl; occurs in spinal cord [PMID 16236762]